Cct5: innate immunity interactions
Curated in InnateDB. Organism: Mus musculus.

- Complex of 20 interactors (physical association). pull down, B cell, B-lymphoma cell line, PMID 21186367